Pathway: molybdopterin biosynthesis
Organism: Yersinia pseudotuberculosis serotype O:1b (strain IP 31758)

Class: Cofactor biosynthesis

Member: Cyclic pyranopterin monophosphate synthase, gene moaC (YpsIP31758_2835), UniProt A7FKM0, EC 4.6.1.17
  (8S)-3',8-cyclo-7,8-dihydroguanosine 5'-triphosphate = cyclic pyranopterin phosphate + diphosphate [RHEA:49580]
  Function: Catalyzes the conversion of (8S)-3',8-cyclo-7,8-dihydroguanosine 5'-triphosphate to cyclic pyranopterin monophosphate (cPMP).
  Evidence for the pathway: by sequence model
